Left side:
- 3-oxo-(6Z,9Z,12Z)-octadecatrienoyl-CoA [3-oxo-(6Z,9Z,12Z)-octadecatrienoyl-CoA(4−)]: CHEBI:233780; formula C39H58N7O18P3S, charge -4; SMILES CCCCC/C=C\C/C=C\C/C=C\CCC(=O)CC(=O)SCCNC(=O)CCNC(=O)[C@H](O)C(C)(C)COP(=O)([O-])OP(=O)([O-])OC[C@H]1O[C@@H](n2cnc3c(N)ncnc32)[C@H](O)[C@@H]1OP(=O)([O-])[O-]
- CoA [coenzyme A(4−)]: CHEBI:57287; formula C21H32N7O16P3S, charge -4; SMILES CC(C)(COP(=O)([O-])OP(=O)([O-])OC[C@H]1O[C@@H](n2cnc3c(N)ncnc32)[C@H](O)[C@@H]1OP(=O)([O-])[O-])[C@@H](O)C(=O)NCCC(=O)NCCS
Right side:
- (4Z,7Z,10Z)-hexadecatrienoyl-CoA [(4Z,7Z,10Z)-hexadecatrienoyl-CoA(4−)]: CHEBI:233781; formula C37H56N7O17P3S, charge -4; SMILES CCCCC/C=C\C/C=C\C/C=C\CCC(=O)SCCNC(=O)CCNC(=O)[C@H](O)C(C)(C)COP(=O)([O-])OP(=O)([O-])OC[C@H]1O[C@@H](n2cnc3c(N)ncnc32)[C@H](O)[C@@H]1OP(=O)([O-])[O-]
- acetyl-CoA [acetyl-CoA(4−)]: CHEBI:57288; formula C23H34N7O17P3S, charge -4; SMILES CC(=O)SCCNC(=O)CCNC(=O)[C@H](O)C(C)(C)COP(=O)([O-])OP(=O)([O-])OC[C@H]1O[C@@H](n2cnc3c(N)ncnc32)[C@H](O)[C@@H]1OP(=O)([O-])[O-]
Reaction SMILES (left to right): CCCCC/C=C\C/C=C\C/C=C\CCC(=O)CC(=O)SCCNC(=O)CCNC(=O)[C@H](O)C(C)(C)COP(=O)([O-])OP(=O)([O-])OC[C@H]1O[C@@H](N2C=NC3=C2N=CN=C3N)[C@H](O)[C@@H]1OP(=O)([O-])[O-].CC(C)(COP(=O)([O-])OP(=O)([O-])OC[C@H]1O[C@@H](N2C=NC3=C2N=CN=C3N)[C@H](O)[C@@H]1OP(=O)([O-])[O-])[C@@H](O)C(=O)NCCC(=O)NCCS>>CCCCC/C=C\C/C=C\C/C=C\CCC(=O)SCCNC(=O)CCNC(=O)[C@H](O)C(C)(C)COP(=O)([O-])OP(=O)([O-])OC[C@H]1O[C@@H](N2C=NC3=C2N=CN=C3N)[C@H](O)[C@@H]1OP(=O)([O-])[O-].CC(=O)SCCNC(=O)CCNC(=O)[C@H](O)C(C)(C)COP(=O)([O-])OP(=O)([O-])OC[C@H]1O[C@@H](N2C=NC3=C2N=CN=C3N)[C@H](O)[C@@H]1OP(=O)([O-])[O-]
Status: preliminary, chemically balanced.

Enzymes curated in Swiss-Prot (11 proteins, 6 organisms):
- Bos taurus (Bovine): HADHB, Trifunctional enzyme subunit beta, mitochondrial (O46629; physiological direction left-to-right; by similarity)
- Homo sapiens (Human): ACAA1, 3-ketoacyl-CoA thiolase, peroxisomal (P09110; physiological direction left-to-right; curator inference; PMID:2882519); HADHB, Trifunctional enzyme subunit beta, mitochondrial (P55084; physiological direction left-to-right; curator inference; PMID:1550553, PMID:38372965)
- Macaca fascicularis (Crab-eating macaque) (Cynomolgus monkey): HADHB, Trifunctional enzyme subunit beta, mitochondrial (Q8HXX4; physiological direction left-to-right; by similarity)
- Mus musculus (Mouse): Acaa1b, 3-ketoacyl-CoA thiolase B, peroxisomal (Q8VCH0; physiological direction left-to-right; by similarity); Acaa1a, 3-ketoacyl-CoA thiolase A, peroxisomal (Q921H8; physiological direction left-to-right; by similarity); Hadhb, Trifunctional enzyme subunit beta, mitochondrial (Q99JY0; physiological direction left-to-right; by similarity)
- Pan troglodytes (Chimpanzee): HADHB, Trifunctional enzyme subunit beta, mitochondrial (Q5R1W7; physiological direction left-to-right; by similarity)
- Rattus norvegicus (Rat): Acaa1b, 3-ketoacyl-CoA thiolase B, peroxisomal (P07871; physiological direction left-to-right; by similarity); Acaa1a, 3-ketoacyl-CoA thiolase A, peroxisomal (P21775; physiological direction left-to-right; by similarity); Hadhb, Trifunctional enzyme subunit beta, mitochondrial (Q60587; physiological direction left-to-right; by similarity)

Literature: PMID:26474213, PMID:35951481

These participants make up RHEA:84715: 3-oxo-(6Z,9Z,12Z)-octadecatrienoyl-CoA + CoA = (4Z,7Z,10Z)-hexadecatrienoyl-CoA + acetyl-CoA
Gene Ontology function: GO:0003988 acetyl-CoA C-acyltransferase activity
Comment: Inferred from experimental evidence in parent RHEA:78899.
Specific form of: a long-chain fatty acyl-CoA + acetyl-CoA = a long-chain 3-oxo-fatty acyl-CoA + CoA (RHEA:78899)
